A drug group

Class:
Neuropsychiatric agent
DG03200  Antipsychotic agent

The drug group described above: Butyrophenone derivative
KEGG drug group DG01940

Members:
Haloperidol
D00136  Haloperidol (JP18/USP/INN)  <JP/US>
D01898  Haloperidol decanoate (JAN/USP)  <JP/US>
D08035  Haloperidol lactate  <US>
Trifluperidol
D02625  Trifluperidol (USAN/INN)
D08637  Trifluperidol hydrochloride
Melperone
D07309  Melperone (INN)
D08172  Melperone hydrochloride
Moperone
D02623  Moperone (INN)
D01105  Moperone hydrochloride (JAN)
Pipamperone
D02622  Pipamperone (USAN/INN)
D01482  Pipamperone hydrochloride (JAN)  <JP>
Bromperidol
D01101  Bromperidol (JAN/USAN/INN)  <JP>
D02626  Bromperidol decanoate (USAN)
D02627  Benperidol (USAN/INN)
D00308  Droperidol (JP18/USP/INN)  <JP/US>
D02621  Fluanisone (INN)
D01051  Spiperone (JAN/USAN)  <JP>
D02035  Timiperone (JAN)  <JP>
D02620  Azaperone (USP/INN)
D02628  Milenperone (USAN/INN)
D02651  Cloroperone hydrochloride (USAN)
D02668  Lenperone (USAN)
D02686  Setoperone (USAN/INN)
D03921  Duoperone fumarate (USAN)
D05495  Pirenperone (USAN/INN)
D03666  Declenperone (USAN/INN)

Comment:
ATC code: N05AD
